Pathway figure: OX40 signaling directly triggers the antitumor effects of NKT cells
Paper: OX40 signaling directly triggers the antitumor effects of NKT cells. Dapeng Zhou. J Clin Invest. 2007 Nov 1;117(11):3169-3172. PMC2045624, F1
Text mining of the figure suggests these Homo sapiens genes: CD28, CD1D, CD80, CD40, CD86, CD4

Caption: It is hypothesized that OX40L-DCs first stimulate NKT cells (i) to proliferate and produce cytokines (ii). Subsequently, NKT cells activate DCs through cellular contacts (such as CD40/CD40L binding) and cytokine expression (iii), which induce the DCs to secret IL-12 and to upregulate costimulatory molecules such as CD80 and CD86. IL-12 stimulates the IL-12 receptor expressed by activated NKT cells (iv), which further potentiates NKT cell activation and forms a positive-feedback loop. Three lines of signaling transduction pathways are speculated to be activated in NKT cells: (a) TCR (Vα14 in mouse and Vα24 in human) signaling is assumed to be the first signaling pathway; (b) other costimulatory signaling networks such as CD28 might be involved and interact with both the TCR signaling network and the OX40 signaling network; and (c) OX40 signaling components may control the fate of NKT cells through molecular interactions with the TCR signaling network. OX40 interacts with TNF receptor–associated factors and may lead to the regulation of transcription factors such as NF-AT, NF-κB, and T-bet.
